CYRIA (Homo sapiens): relations recorded in Comparative Toxicogenomics Database
Pathway Commons computed the links between genes from records about chemicals. Many just mean that two genes share a chemical or a treatment in the cited papers.

CYRIA has its expression controlled by NOG [PMID 27188386]; TGFB1 [PMID 30165855].
CYRIA is affected by 17beta-estradiol [PMID 30165855, 31614463]; Aflatoxin B2 alpha [PMID 30157460]; N(alpha)-methyl-L-tryptophan [PMID 31054353]; S-(1,2-dichlorovinyl)-L-cysteine [PMID 35811015]; Zinc deficiency [PMID 18356318]; aldehyde [PMID 25014914]; all-trans-retinoic acid [PMID 33167477]; aristolochic acid A [PMID 33212167]; benzo[a]pyrene [PMID 27901495, 32234424]; benzo[e]pyrene [PMID 30157460]; bis(2-ethylhexyl) phthalate [PMID 31163220]; butanal [PMID 26079696]; calcitriol [PMID 16002434]; cyclosporin A [PMID 20106945]; dorsomorphin [PMID 27188386]; entinostat [PMID 26272509, 27188386]; formaldehyde [PMID 27664576]; melphalan [PMID 22363485]; methapyrilene [PMID 30157460]; nickel atom [PMID 24768652, 25583101]; panobinostat [PMID 26272509, 27188386]; paracetamol [PMID 25458485, 29067470]; pentanal [PMID 26079696]; perfluorooctanoic acid [PMID 36326898]; phenylmercury acetate [PMID 26272509, 27188386].
CYRIA is affected by poly(ethylene glycol) [PMID 24888373]; propanal [PMID 26079696]; silicon dioxide [PMID 25351596, 25895662]; sodium arsenite [PMID 28589171]; tert-butyl hydroperoxide [PMID 15336504]; trichostatin A [PMID 24935251]; valproic acid [PMID 19101580, 23179753, 24383497, 24935251, 25979313, 26272509 and 3 more].